AKT(PKB)-Bad signaling ( EPO signaling pathway(JAK2 STAT1 STAT3 STAT5) )
Source: INOH, through Pathway Commons. Organism: Homo sapiens.
Pathway Commons derived these pairs by rule from the database's reactions. Any PMIDs belong to those reactions, and may not test the pair. Where INOH names a whole class, such as kinases, every member is listed, tested or not.

Binary relations derived from the pathway's reactions:
- AKT1 changes the state of BAD [PMID 9346240, 9381178, 9580112, 9636168, 9651683, 10082559 and 121 more].
- AKT2 changes the state of BAD [PMID 9346240, 9381178, 10516287, 11438654, 14641020, 15123689 and 9 more].
- AKT3 changes the state of BAD [PMID 9346240, 9381178, 14641020, 15123689, 15134532, 15183529 and 6 more].
- AKT1 controls phosphorylation of BAD [PMID 9346240, 9381178, 9580112, 9636168, 9651683, 10082559 and 118 more].
- AKT2 controls phosphorylation of BAD [PMID 9346240, 9381178, 10516287, 11438654, 15123689, 15183529 and 7 more].
- AKT3 controls phosphorylation of BAD [PMID 9346240, 9381178, 15123689, 15183529, 15996891, 17303468 and 4 more].
- Found in complexes with one another: BAD, YWHAQ [PMID 15996891, 17604717].

Genes (5): AKT1, AKT2, AKT3, BAD, YWHAQ